Organism: Escherichia coli K-12 MG1655
EC: 1.2.99.6
General function: Involved in oxidoreductase activity
Specific function: Xanthine + NAD(+) + H(2)O = urate + NADH

Metabolites:
Hydrogen ion; Hypoxanthine; NAD; NADH; Uric acid; Water; Xanthine

Gene Ontology:
Function: catalytic activity; oxidoreductase activity
Process: metabolic process; oxidation reduction

References:
PMID 9278503, PMID 16738553

Protein: Putative xanthine dehydrogenase yagR molybdenum-binding subunit (yagR, b0284, UniProt P77489)